Organisms with evidence: Saccharomyces cerevisiae
Source: MetaCyc

Steps:
1. (2E, 4E)-undeca-2,4-dienoyl-CoA + H2O => (3R)-hydroxy, 4-trans-undecenoyl-CoA (EC 4.2.1.119)
   enzyme: trans--2-enoyl-CoA hydratase 2 [Saccharomyces cerevisiae], encoded by FOX2 (YKR009C)
2. (3R)-hydroxy, 4-trans-undecenoyl-CoA + NAD+ => 4-trans-3-oxo-undecenoyl-CoA + NADH + H+ (EC 1.1.1.M19)
   enzyme: 3-hydroxyacyl-CoA dehydrogenase [Saccharomyces cerevisiae], encoded by FOX2 (YKR009C)
3. 4-trans-3-oxo-undecenoyl-CoA + coenzyme A => 2-trans-nonenoyl-CoA + acetyl-CoA (EC 2.3.1.16)
   enzyme: 3-ketoacyl-CoA thiolase [Saccharomyces cerevisiae], encoded by POT1 (YIL160C)
4. 2-trans-nonenoyl-CoA + H2O => (3R)-hydroxynonanoyl-CoA (EC 4.2.1.119)
   enzyme: trans--2-enoyl-CoA hydratase 2 [Saccharomyces cerevisiae], encoded by FOX2 (YKR009C)
5. (3R)-hydroxynonanoyl-CoA + coenzyme A + NAD+ + H2O + oxygen => 3-hydroxy-heptanoyl-CoA + acetyl-CoA + NADH + hydrogen peroxide + H+
   no enzyme is linked to this step in the database
6. 3-hydroxy-heptanoyl-CoA + coenzyme A + NAD+ + H2O + oxygen => 3-hydroxypentanoyl-CoA + acetyl-CoA + NADH + hydrogen peroxide + H+
   no enzyme is linked to this step in the database

Genes (2): FOX2, POT1

This is the pathway 10-trans-heptadecenoyl-CoA degradation (MFE-dependent, yeast)

Identifier: PWY-7339
Pathway class: Fatty Acid Degradation
Linked pathways: (2E, 4E)-undeca-2,4-dienoyl-CoA -> 10-trans-heptadecenoyl-CoA degradation (reductase-dependent, yeast); 3-hydroxypentanoyl-CoA -> fatty acid beta-oxidation VII (yeast peroxisome) -> after 1 cycle of β-oxidation; 3-hydroxy-heptanoyl-CoA -> after 1 cycle of β-oxidation
Expected taxonomic range: Fungi
